ethylene glycol biosynthesis (engineered)

4 reactions in ModelSEED biochemistry, ordered through shared intermediates.

1. 2-dehydro-3-deoxy-L-pentonate glycolaldehyde-lyase (pyruvate-forming) (rxn01307): 2-dehydro-3-deoxy-L-arabinonate <=> Pyruvate + Glycolaldehyde. EC 4.1.2.18, 4.1.2.28; dG'0 4.7 +/- 0.0 kcal/mol (openTECR)
2. unnamed reaction (rxn43611): NADPH + H+ + Glycolaldehyde <=> NADP + 1,2-Ethanediol. dG'0 -7.7 +/- 0.5 kcal/mol (eQuilibrator)
3. unnamed reaction (rxn41205): H2O + NAD + D-Xylose => NADH + 2 H+ + D-xylonate
4. xylonate dehydratase (rxn27446): D-xylonate => H2O + 2-Dehydro-3-deoxy-D-pentonate. EC 4.2.1.82; dG'0 -9.7 +/- 0.7 kcal/mol (eQuilibrator)

Classes: Generation of Precursor Metabolite and Energy